Pathway figure: Targeting the cannabinoid system to counteract the deleterious effects of stress in Alzheimer’s disease
Paper: Targeting the cannabinoid system to counteract the deleterious effects of stress in Alzheimer’s disease. Ronnie D. Shade, et al. Front Aging Neurosci. 2022;14:949361. PMC9577232, F3
Automatic matches of the figure's words to Mus musculus gene names (unchecked): Bace1, ac, tp, crf

Caption: Convergence of chronic stress intracellular signaling with Aβ42 and hyperphosphorylated tau neuropathology. The noradrenergic and CRF systems are engaged during stress and may contribute to neuronal degeneration when sustained over long periods of time. Adrenergic and CRF receptors are known to shift APP processing toward the amyloidogenic pathway by influencing the activity of beta and gamma secretases, BACE1 and PSEN, respectively. Increased production and secretion of Ab42 results in increased production of the neurotoxic Ab42 oligomers, known to incite nitric oxide (NO), reactive oxygen species (ROS), lysosomal and endoplasmic reticulum (ER) stress. The beta-2 adrenergic receptor and CRF receptor 1 (CRFR1) are both G-protein coupled receptors that engage stimulatory alpha subunits. Activation of these receptors results in the activation of adenylyl cyclase (AC), increased production of cyclic adenosine monophosphate (c-AMP), and activation of the enzyme protein kinase A (PKA). PKA can activate GSK3b signaling, resulting in the phosphorylation of tau at Alzheimer’s relevant sites. PKA can also elicit intracellular calcium increases that result in the recruitment of the calcium modulatory kinase II (CaMKII). Sustained elevations in Ca2+ signaling, however, results in the activation of additional downstream cell signal cascades, exacerbating the production and release of NO, ROS, caspases, and cytochrome-c (Cyt-c) from mitochondria. Cumulatively, this results in decreased efficiency in clearing proteins from the cell, increased inflammation and signals that induce apoptosis, contributing to neuronal degeneration.
